Pathway: urea degradation
Organism: Vibrio parahaemolyticus

Class: Nitrogen metabolism

Sub-pathway: CO(2) and NH(3) from urea (urease route)
Step 1 of 1: Urease subunit gamma, gene ureA, UniProt Q9FAS7, EC 3.5.1.5
  urea + 2 H2O + H(+) = hydrogencarbonate + 2 NH4(+) [RHEA:20557]
  Location: Cytoplasm
  Evidence for the pathway: by sequence model
